RHEA:45088: a 1,2-diacyl-sn-glycero-3-phosphocholine + L-serine = a 1,2-diacyl-sn-glycero-3-phospho-L-serine + choline

Left side:
- a 1,2-diacyl-sn-glycero-3-phosphocholine [1,2-diacyl-sn-glycero-3-phosphocholine]: CHEBI:57643; formula C10H18NO8PR2, charge 0; SMILES [1*]C(=O)OC[C@H](COP(=O)([O-])OCC[N+](C)(C)C)OC([2*])=O
- L-serine [L-serine zwitterion]: CHEBI:33384; formula C3H7NO3, charge 0; SMILES [NH3+][C@@H](CO)C(=O)[O-]
Right side:
- a 1,2-diacyl-sn-glycero-3-phospho-L-serine [3-sn-phosphatidyl-L-serine(1−)]: CHEBI:57262; formula C8H11NO10PR2, charge -1; SMILES *C(=O)OC[C@H](COP(=O)([O-])OC[C@H]([NH3+])C(=O)[O-])OC(*)=O
- choline: CHEBI:15354; formula C5H14NO, charge 1; SMILES C[N+](C)(C)CCO
Reaction SMILES (left to right): [1*]C(=O)OC[C@]([H])(COP(=O)([O-])OCC[N+](C)(C)C)OC([2*])=O.[NH3+][C@@H](CO)C(=O)[O-]>>*C(=O)OC[C@H](COP(=O)([O-])OC[C@H]([NH3+])C(=O)[O-])OC(*)=O.C[N+](C)(C)CCO
Status: approved, chemically balanced.
Gene Ontology function: GO:0106258 L-serine-phosphatidylcholine phosphatidyltransferase activity
Cross-references: Reactome R-HSA-1483186.2

Enzymes curated in Swiss-Prot (9 proteins, 9 organisms):
- Arabidopsis thaliana (Mouse-ear cress): PSS1, L-serine--phosphatidylethanolamine / L-serine--phosphatidylcholine phosphatidyltransferase (F4HXY7; physiological direction left-to-right; experimental; PMID:21554450)
- Cricetulus griseus (Chinese hamster) (Cricetulus barabensis griseus): PTDSS1, Phosphatidylserine synthase 1 (Q00576; physiological direction left-to-right; experimental; PMID:1748687, PMID:3084470, PMID:9539713)
- Homo sapiens (Human): PTDSS1, Phosphatidylserine synthase 1 (P48651; physiological direction left-to-right; experimental; PMID:19014349, PMID:24241535)
- Mus musculus (Mouse): Ptdss1, Phosphatidylserine synthase 1 (Q99LH2; physiological direction left-to-right; experimental; PMID:10432300, PMID:10938271, PMID:18343815, PMID:9516423)
- Bos taurus (Bovine): PTDSS1, Phosphatidylserine synthase 1 (Q2KHY9; physiological direction left-to-right; by similarity)
- Danio rerio (Zebrafish) (Brachydanio rerio): ptdss1, Phosphatidylserine synthase 1 (Q803C9; physiological direction left-to-right; by similarity)
- Gallus gallus (Chicken): PTDSS1, Phosphatidylserine synthase 1 (Q5ZM65; physiological direction left-to-right; by similarity)
- Rattus norvegicus (Rat): Ptdss1, Phosphatidylserine synthase 1 (Q5PQL5; physiological direction left-to-right; by similarity)
- Xenopus tropicalis (Western clawed frog) (Silurana tropicalis): ptdss1, Phosphatidylserine synthase 1 (B1H3H9; physiological direction left-to-right; by similarity)

Literature: PMID:19014349
